C2cd3 (MGI:MGI:2142166)
Organism: Mus musculus
Type: Gene Ontology causal activity model

Annotated activities:
- C2cd3 acts causally upstream of or within neural plate axis specification [PMID 19004860]
- C2cd3 acts causally upstream of or within in utero embryonic development [PMID 19004860]
- C2cd3 acts causally upstream of or within pattern specification process [PMID 19004860]
- C2cd3 acts causally upstream of or within regulation of smoothened signaling pathway [PMID 19004860]
- C2cd3 acts causally upstream of or within embryonic digit morphogenesis [PMID 19004860]
- C2cd3 acts causally upstream of or within regulation of proteolysis [PMID 19004860]
- C2cd3 acts causally upstream of or within protein processing [PMID 19004860]
- C2cd3 acts causally upstream of or within neural tube development [PMID 19004860]
- C2cd3 acts causally upstream of or within cilium assembly [PMID 19004860]
- C2cd3 acts causally upstream of or within heart looping [PMID 19004860]
- C2cd3 acts causally upstream of or within embryonic limb morphogenesis [PMID 19004860]
- C2cd3 acts causally upstream of or within brain development [PMID 19004860]
- C2cd3 acts causally upstream of or within protein localization to centrosome (primary input Sclt1; primary input Fbf1; primary input Cep83; primary input Cep89; primary input Cep164; primary input Ttbk2) [PMID 24469809]
- C2cd3 has protein binding; input Bbs4 [PMID 24469809]
- C2cd3 has protein binding; input Ift88 [PMID 24469809]
- C2cd3 has protein binding; input Pcm1 [PMID 24469809]
Other statements:
- C2cd3 (located in centriolar satellite) [PMID 24469809]
- C2cd3 (located in centriole) [PMID 24469809]
- C2cd3 (located in ciliary basal body (part of fibroblast)) [PMID 19004860]